Reaction: H2O + Methyl-2-alpha-L-fucopyranosyl-beta-D-galactoside <-> L-Fucose + Methyl beta-D-galactoside (SABIO-RK)
KEGG Reaction: R04270